VTN-PLAU-PLAUR complex
Homo sapiens, CORUM

Vitronectin (VN) serves as a receptor for uPA and solublePAR-complexes to concentrate proteolytic activity of uPA-uPAR complex on the cell surface and extracellular matrix.

Synonyms: uPA-uPAR-VTN complex
Functions: plasminogen activation; tissue remodeling
Cell line: HVSMC cells; HUVEC cells
Purification: enzyme linked immunosorbent assay
Reference: PMID 9516128

Subunits (3):
- PLAUR (plasminogen activator, urokinase receptor): Urokinase plasminogen activator surface receptor
- PLAU (plasminogen activator, urokinase): Urokinase-type plasminogen activator
- VTN (vitronectin): Vitronectin
